Alternate Carbon source in Escherichia coli DH1
Subsystem of iECDH1ME8569_1439, a genome-scale metabolic model of Escherichia coli DH1. It holds 2 reactions and 1 gene.
The model file names no subsystems; reactions are grouped by the subsystem or pathway that their identifiers have in BiGG, VMH, KEGG or MetaCyc, so a group may be only a fragment of its pathway.

- N Acetyl D galactosamine 6 phosphate + H2O => D Galactosamine 6 phosphate + Ammonium in the cytosol. D Galactosamine 6 phosphate isomerase, encoded by EcDH1_0564.
- D Galactosamine 6 phosphate + H2O => Ammonium + D-Tagatose 6-phosphate in the cytosol. N Acetyl D Galactosamine 6 phosphate isomerase (EC 5.3.1.-), encoded by EcDH1_0564.